Organism: Gallus gallus
Assembly: Heteropentamer

Components:
- CHRNA3 processed chain (Neuronal acetylcholine receptor subunit alpha-3, UniProt P09481-PRO_0000000349)
- CHRNB4 processed chain (Neuronal acetylcholine receptor subunit beta-4 (Fragment), UniProt P26153-PRO_0000000392)
- CHRNA6 processed chain (Neuronal acetylcholine receptor subunit alpha-6, UniProt P49581-PRO_0000000364)

Ligands: acetylcholine (CHEBI:15355); nicotine (CHEBI:18723)
Evidence: biological system reconstruction evidence based on paralogy evidence used in manual assertion (ECO:0005546)
References: PMID 19481063, PMID 19126755, PMID 10353988, PMID 25460185, PMID 10385679

Complex: Neuronal nicotinic acetylcholine receptor complex, alpha3-alpha6-beta4
Complex Portal accession: CPX-214
Also called: neuronal nicotinic acetylcholine-gated receptor-channel complex; neuronal nicotinic cholinergic receptor complex; neuronal acetylcholine receptor; alpha3-alpha6-beta4; neuronal nicotinic acetylcholine-gated ion channel complex; neuronal nicotinic acetylcholine-gated cation channel complex; neuronal nicotinic acetylcholine-gated receptor complex; ionotropic acetylcholine receptor complex

A ligand-gated ion channel receptor complex that is sensitive to endogenous achetylcholine and exogenous nicotinic agents. Ligand binding causes a conformational change of the receptor resulting in the formation of a pore that is permeable to Na+ and/or Ca2+ (inward) and K+ (outward) thereby depolarising the neuron. Mediates fast, short-lived synaptic transmission of neurotransmitters. (Mainly found in chick retina). Upregulated by pro-inflammatory cytokines, like TNF-alpha.

Properties: Pentamer with uncertain stoichiometry. The alpha subunit always supplies the ‘plus’-side of the ligand binding interface and determines ligand affinity whilst any subunit can supply the ‘minus’-binding side which determines ligand selectivity. At least two ligand binding sides are present. Each subunit has four transmembrane domains and the transmembrane domains 2 line the channel influencing channel conductance and ion selectivity. Signal sequences guide cotranslational assembly in the ER membrane. Palmitoylation of cysteine residues during assembly influence cell-specific expression on the plasma membrane. N-linked, NH2-terminal glycosylation is required for insertion into the plasma membrane. Phosphorylation of the cytoplasmic loop regulates assembly, expression and function. MW ~290 kD for pentamer.

Gene Ontology: nicotinic acetylcholine-gated receptor-channel complex (GO:0005892); acetylcholine binding (GO:0042166); acetylcholine-gated cation channel activity (GO:0022848); membrane depolarization (GO:0051899)